Ap4s1 (MGI:MGI:1337065)
GO-CAM causal activity model. Organism: Mus musculus.

Annotated activities:
- Ap4s1 acts causally upstream of or within intracellular protein transport [author statement supported by traceable reference: PMID 9714600]
- Ap4s1 acts causally upstream of or within vesicle-mediated transport [author statement supported by traceable reference: PMID 9714600]
Other statements:
- Ap4s1 (located in trans-Golgi network) [author statement supported by traceable reference: PMID 9714600]